MRX7 (SGD:S000005155)
Organism: Saccharomyces cerevisiae S288C
Type: Gene Ontology causal activity model

Annotated activities:
- MRX7 has no recorded biological process [GO_REF:0000015]
- MRX7 has no recorded molecular function [GO_REF:0000015]
Other statements:
- MRX7 (located in mitochondrion) [PMID 14562095]